A glycan

Properties:
  Mass: 1219.1
  Composition: (Gal)3 (GalNAc)2 (Glc)1 (LFuc)1

Classification:
  Blood groups and carbohydrate antigens [br08110.html] > ABO blood group
  Glycan epitopes [br08111.html]

This glycan is Blood group A type 4.
KEGG glycan G01896
Also called: (Gal)3 (GalNAc)2 (Glc)1 (LFuc)1

Cross-references:
  CCSD
  :
  4997
  14228
  14335
  GlyTouCan:
  G88356HA
  JCGGDB:
  JCGG-STR009050
